# Ornithine
Organism: Homo sapiens

Receptors in cell-cell communication lists:
GPRC6A (G protein-coupled receptor family C group 6 member A): listed by MEBOCOST, MetaLinksDB; metabolite receptor; metabolite activation; metabolite binding; score 948
SLC7A1 (High affinity cationic amino acid transporter 1): listed by MEBOCOST; metabolite transporter
SLC7A2 (Cationic amino acid transporter 2): listed by MEBOCOST; metabolite transporter
SLC7A3 (Cationic amino acid transporter 3): listed by MEBOCOST; metabolite transporter